# Transferred to 1.1.1.280
EC 1.2.1.56
Class: Oxidoreductases > Acting on the aldehyde or oxo group of donors > With NAD+ or NADP+ as acceptor

Comment:
* Transferred entry: (S)-3-hydroxyacid ester dehydrogenase. Now EC 1.1.1.280, (S)-3-hydroxyacid-ester dehydrogenase

History:
* EC 1.2.1.56 created 1990, deleted 2003
